Organism: Azotobacter vinelandii (strain DJ / ATCC BAA-1303)

Sub-pathway: 2,5-dioxopentanoate from D-glucarate
Step 2 of 2: Probable 5-dehydro-4-deoxyglucarate dehydratase, gene Avin_05220, UniProt C1DJJ0, EC 4.2.1.41
  5-dehydro-4-deoxy-D-glucarate + H(+) = 2,5-dioxopentanoate + CO2 + H2O [RHEA:24608]
  Evidence for the pathway: by sequence model

Pathway: D-glucarate degradation (carbohydrate acid metabolism) in Azotobacter vinelandii (strain DJ / ATCC BAA-1303).
